Fungal Polysaccharides
Mus musculus, Comparative Toxicogenomics Database, MeSH D062610

Fungal Polysaccharides results in increased secretion of protein:
- Ccl2, Ccl3, Ccl5, Il10, Il6 (PMID 28235615)
- Tnf (PMID 24447977)

Fungal Polysaccharides results in increased expression of mRNA:
- Il1b, Il6, Nos2, Tnf (PMID 22687552)

Fungal Polysaccharides results in increased expression of protein modified form:
- Mapk1, Mapk3, Mapk8, Mapk9 (PMID 24447977)

Fungal Polysaccharides results in increased expression of protein:
- Cd80, Cd86 (PMID 28235615)

Fungal Polysaccharides results in increased phosphorylation of protein:
- Mapk1, Mapk3 (PMID 22687552)

Fungal Polysaccharides affects the localization of protein:
- Nfkb1, Rela (PMID 22687552)

Fungal Polysaccharides affects the expression of protein:
- Nfkbia, Nfkbib (PMID 22687552)

Fungal Polysaccharides results in increased activity of protein:
- Rac1 (PMID 24447977)

Interactions in context:
- Fungal Polysaccharides inhibits the reaction [Cyclophosphamide results in decreased expression of ATG5 protein] (PMID 32151603)
- Fungal Polysaccharides inhibits the reaction [Cyclophosphamide results in decreased expression of ATG7 protein] (PMID 32151603)
- Fungal Polysaccharides inhibits the reaction [Cyclophosphamide results in increased expression of BAD protein] (PMID 29753871)
- Fungal Polysaccharides inhibits the reaction [Cyclophosphamide results in increased expression of BAX protein] (PMID 29753871)
- Fungal Polysaccharides inhibits the reaction [Cyclophosphamide results in decreased expression of BCL2 protein] (PMID 29753871)
- Fungal Polysaccharides inhibits the reaction [Cyclophosphamide results in decreased expression of BECN1 protein] (PMID 32151603)
- Fungal Polysaccharides inhibits the reaction [Cyclophosphamide results in decreased activity of CAT protein] (PMID 29753871)
- pyrazolanthrone inhibits the reaction [Fungal Polysaccharides results in increased expression of CD80 protein] (PMID 28235615)
- pyrazolanthrone inhibits the reaction [Fungal Polysaccharides results in increased expression of CD86 protein] (PMID 28235615)
- Fungal Polysaccharides inhibits the reaction [Cyclophosphamide results in decreased expression of CLDN1 protein] (PMID 32151603)
- Fungal Polysaccharides inhibits the reaction [Cyclophosphamide results in decreased expression of FOXP3 protein] (PMID 32151603)
- Fungal Polysaccharides inhibits the reaction [Cyclophosphamide results in decreased expression of GATA3 protein] (PMID 32151603)
- Fungal Polysaccharides inhibits the reaction [Cyclophosphamide results in increased activity of GPT protein] (PMID 29753871)
- Fungal Polysaccharides inhibits the reaction [Cyclophosphamide results in decreased expression of IFNG mRNA] (PMID 32151603)
- 2-(2-amino-3-methoxyphenyl)-4H-1-benzopyran-4-one inhibits the reaction [Fungal Polysaccharides results in increased secretion of IL10 protein] (PMID 28235615)
- pyrazolanthrone inhibits the reaction [Fungal Polysaccharides results in increased secretion of IL10 protein] (PMID 28235615)
- SB 203580 inhibits the reaction [Fungal Polysaccharides results in increased secretion of IL10 protein] (PMID 28235615)
- Fungal Polysaccharides results in increased secretion of [IL12A protein co-treated with IL12B protein] (PMID 28235615)
- Fungal Polysaccharides inhibits the reaction [Cyclophosphamide results in decreased expression of IL17A protein] (PMID 32151603)
- 2-(2-amino-3-methoxyphenyl)-4H-1-benzopyran-4-one affects the reaction [Fungal Polysaccharides results in increased expression of IL1B mRNA] (PMID 22687552)
- Fungal Polysaccharides inhibits the reaction [Cyclophosphamide results in decreased expression of IL1B protein] (PMID 32151603)
- Fungal Polysaccharides inhibits the reaction [Cyclophosphamide results in increased expression of IL1B protein] (PMID 29753871)
- prolinedithiocarbamate inhibits the reaction [Fungal Polysaccharides results in increased expression of IL1B mRNA] (PMID 22687552)
- pyrazolanthrone affects the reaction [Fungal Polysaccharides results in increased expression of IL1B mRNA] (PMID 22687552)
- SB 203580 inhibits the reaction [Fungal Polysaccharides results in increased expression of IL1B mRNA] (PMID 22687552)
- TLR4 gene mutant form inhibits the reaction [Fungal Polysaccharides results in increased expression of IL1B mRNA] (PMID 22687552)
- Fungal Polysaccharides inhibits the reaction [Cyclophosphamide results in decreased expression of IL2 mRNA] (PMID 32151603)
- Fungal Polysaccharides inhibits the reaction [Cyclophosphamide results in decreased expression of IL21 protein] (PMID 32151603)
- Fungal Polysaccharides inhibits the reaction [Cyclophosphamide results in decreased expression of IL23A protein] (PMID 32151603)
- Fungal Polysaccharides inhibits the reaction [Cyclophosphamide results in decreased expression of IL4 protein] (PMID 32151603)
- 2-(2-amino-3-methoxyphenyl)-4H-1-benzopyran-4-one inhibits the reaction [Fungal Polysaccharides results in increased secretion of IL6 protein] (PMID 28235615)
- pyrazolanthrone inhibits the reaction [Fungal Polysaccharides results in increased secretion of IL6 protein] (PMID 28235615)
- SB 203580 inhibits the reaction [Fungal Polysaccharides results in increased secretion of IL6 protein] (PMID 28235615)
- TLR4 gene mutant form inhibits the reaction [Fungal Polysaccharides results in increased expression of IL6 mRNA] (PMID 22687552)
- Fungal Polysaccharides inhibits the reaction [Cyclophosphamide results in increased expression of NOS2 protein] (PMID 29753871)
- Fungal Polysaccharides inhibits the reaction [Cyclophosphamide results in decreased expression of OCLN protein] (PMID 32151603)
- Fungal Polysaccharides inhibits the reaction [Cyclophosphamide results in decreased expression of PPARA protein] (PMID 29753871)
- Fungal Polysaccharides inhibits the reaction [Cyclophosphamide results in increased expression of PTGS2 protein] (PMID 29753871)
- diphenyleneiodonium inhibits the reaction [Fungal Polysaccharides results in increased activity of RAC1 protein] (PMID 24447977)
- TLR4 mutant form inhibits the reaction [Fungal Polysaccharides affects the localization of RELA protein] (PMID 22687552)
- Fungal Polysaccharides inhibits the reaction [Cyclophosphamide results in decreased expression of RORC protein] (PMID 32151603)
- Fungal Polysaccharides inhibits the reaction [Cyclophosphamide results in decreased expression of TBX21 protein] (PMID 32151603)
- Fungal Polysaccharides inhibits the reaction [Cyclophosphamide results in decreased expression of TGFB3 protein] (PMID 32151603)
- Fungal Polysaccharides inhibits the reaction [Cyclophosphamide results in decreased expression of TJP1 protein] (PMID 32151603)
- Fungal Polysaccharides inhibits the reaction [Cyclophosphamide results in decreased expression of TLR2 mRNA] (PMID 32151603)
- Fungal Polysaccharides binds to and affects the activity of TLR4 protein (PMID 24447977)
- Fungal Polysaccharides inhibits the reaction [Cyclophosphamide results in decreased expression of TLR4 mRNA] (PMID 32151603)
- TLR4 gene mutant form inhibits the reaction [Fungal Polysaccharides results in increased abundance of Nitric Oxide] (PMID 22687552)
- TLR4 gene mutant form inhibits the reaction [Fungal Polysaccharides results in increased expression of TNF mRNA] (PMID 22687552)
- [TLR4 protein affects the abundance of Reactive Oxygen Species] affects the reaction [Fungal Polysaccharides results in increased secretion of TNF protein] (PMID 24447977)
- TLR4 protein affects the reaction [Fungal Polysaccharides results in increased chemical synthesis of Reactive Oxygen Species] (PMID 24447977)
- TLR4 protein affects the reaction [Fungal Polysaccharides results in increased secretion of TNF protein] (PMID 24447977)
- TLR4 protein affects the susceptibility to Fungal Polysaccharides (PMID 24447977)
- Fungal Polysaccharides inhibits the reaction [Cyclophosphamide results in decreased expression of TLR6 mRNA] (PMID 32151603)
- Fungal Polysaccharides inhibits the reaction [Cyclophosphamide results in increased expression of TLR9 protein] (PMID 29753871)
- Acetylcysteine inhibits the reaction [Fungal Polysaccharides results in increased secretion of TNF protein] (PMID 24447977)
- Fungal Polysaccharides inhibits the reaction [Cyclophosphamide results in decreased expression of TNF mRNA] (PMID 32151603)
- Fungal Polysaccharides inhibits the reaction [Cyclophosphamide results in increased expression of TNF protein] (PMID 29753871)
- Reactive Oxygen Species affects the reaction [Fungal Polysaccharides results in increased secretion of TNF protein] (PMID 24447977)

Effects on cell and tissue processes:
- Fungal Polysaccharides inhibits the reaction [Cyclophosphamide results in increased alkaline phosphatase activity], in Serum (PMID 29753871)
- Fungal Polysaccharides inhibits the reaction [Cyclophosphamide results in increased alkaline phosphatase activity], in Liver (PMID 29753871)
- Fungal Polysaccharides affects ERK1 and ERK2 cascade, in Macrophages, Cell Line (PMID 24447977)
- Fungal Polysaccharides inhibits the reaction [Cyclophosphamide results in decreased glutathione biosynthetic process], in Liver (PMID 29753871)
- Fungal Polysaccharides affects I-kappaB kinase/NF-kappaB signaling, in Macrophages, Cell Line (PMID 24447977)
- Fungal Polysaccharides affects JNK cascade, in Macrophages, Cell Line (PMID 24447977)
- Fungal Polysaccharides inhibits the reaction [Cyclophosphamide results in decreased L-aspartate:2-oxoglutarate aminotransferase activity], in Liver (PMID 29753871)
- Fungal Polysaccharides inhibits the reaction [Cyclophosphamide results in increased L-aspartate:2-oxoglutarate aminotransferase activity], in Serum (PMID 29753871)
- Fungal Polysaccharides inhibits the reaction [Cyclophosphamide results in increased L-aspartate:2-oxoglutarate aminotransferase activity], in Liver (PMID 29753871)
- Fungal Polysaccharides inhibits the reaction [Cyclophosphamide results in increased lipid catabolic process], in Liver (PMID 29753871)
- Fungal Polysaccharides affects p38MAPK cascade, in Macrophages, Cell Line (PMID 24447977)
- Fungal Polysaccharides affects positive regulation of macrophage activation, in Peritoneal Cavity, Macrophages, Cells, Cultured (PMID 24447977)
- Fungal Polysaccharides affects positive regulation of macrophage activation, in Macrophages, Cell Line (PMID 24447977)
- TLR4 protein affects the reaction [Fungal Polysaccharides affects positive regulation of macrophage activation], in Peritoneal Cavity, Macrophages, Cells, Cultured (PMID 24447977)
- TLR4 protein affects the reaction [Fungal Polysaccharides affects positive regulation of macrophage activation], in Macrophages, Cell Line (PMID 24447977)
- Fungal Polysaccharides affects positive regulation of tumor necrosis factor production, in Peritoneal Cavity, Macrophages, Cells, Cultured (PMID 24447977)
- Fungal Polysaccharides affects positive regulation of tumor necrosis factor production, in Macrophages, Cell Line (PMID 24447977)
- TLR4 protein affects the reaction [Fungal Polysaccharides affects positive regulation of tumor necrosis factor production], in Peritoneal Cavity, Macrophages, Cells, Cultured (PMID 24447977)
- TLR4 protein affects the reaction [Fungal Polysaccharides affects positive regulation of tumor necrosis factor production], in Macrophages, Cell Line (PMID 24447977)
- Fungal Polysaccharides affects protein kinase B signaling, in Macrophages, Cell Line (PMID 24447977)
- Fungal Polysaccharides affects reactive oxygen species metabolic process, in Macrophages, Cell Line (PMID 24447977)
- TLR4 protein affects the reaction [Fungal Polysaccharides affects reactive oxygen species metabolic process], in Macrophages, Cell Line (PMID 24447977)
- Fungal Polysaccharides inhibits the reaction [Cyclophosphamide results in decreased superoxide dismutase activity], in Liver (PMID 29753871)
- Fungal Polysaccharides affects toll-like receptor 4 signaling pathway, in Macrophages, Cell Line (PMID 24447977)
